Organism: Homo sapiens

Regulation collected from pathway and interaction resources:
- AURKB (Aurora kinase B) activates [this gene product] [PhosphoSite, RLIMS-P, SIGNOR, iPTMnet; PMID 22422861, 22724069, 30905608, 27126587, 28004745]
- TP53 (Cellular tumor antigen p53) activates [this gene product] [SPIKE; PMID 18431400]
- ULK3 (Serine/threonine-protein kinase ULK3) inhibits [this gene product] [SIGNOR; PMID 26011858]
- TP53 (Cellular tumor antigen p53) induces transcription of [this gene product] [DoRothEA-reviews, GEREDB, DoRothEA confidence A; PMID 19302216, 18431400]
- Phosphorylation at Ser210 by AURKB [PhosphoSite, RLIMS-P, SIGNOR; PMID 22724069, 27126587, 28004745]
- Phosphorylation at Ser214 by AURKB [PhosphoSite, SIGNOR; PMID 22724069]
- Phosphorylation at Ser215 by AURKB [PhosphoSite, SIGNOR; PMID 22422861]
- Binding partners, no direction known: CHMP4B [HINT, HPRD, Lit-BM-17; PMID 14505570, 16730941, 33961781]; PDCD6IP [DIP, HINT, HPRD, IntAct, Lit-BM-17, SPIKE, Wang; PMID 18511562, 14505570, 14678797, 30181294, 21988832, 16189514]; USP8 [HINT, IntAct, SPIKE; PMID 17711858, 19302785]; VPS4A [HINT, HPRD; PMID 14505570, 24814515]

Intercellular roles and location: intracellular

Target: CHMP4C
Identifier: Q96CF2
Protein name: Charged multivesicular body protein 4c